KPNA2: innate immunity interactions
Curated in InnateDB. Organism: Homo sapiens.

- AP2B1 interacts with KPNA2 (physical association). two hybrid, PMID 25416956
- EPHB4 interacts with KPNA2 (physical association). coimmunoprecipitation, epithelial cell, prostate cancer cell line, PMID 25724901
- GATA3 interacts with KPNA2 (physical association). anti bait coimmunoprecipitation, lymphocyte, T-lymphocyte cell line, PMID 19080345
- IRF1 interacts with KPNA2 (physical association). anti tag coimmunoprecipitation, fibroblast, kidney, PMID 17255955; anti bait coimmunoprecipitation, keratinocyte, epidermal cell, PMID 17255955
- JUN interacts with KPNA2 (physical association). pull down, epithelial cell, embryonic kidney cell line, PMID 21988832; affinity chromatography technology, PMID 21988832
- Phosphorylation of KPNA2 by SRPK1 (phosphorylation reaction; SRPK1 as enzyme, KPNA2 as enzyme target). protein kinase assay, PMID 23602568
- WAS interacts with KPNA2 (physical association). coimmunoprecipitation, epithelial cell, cervical carcinoma cell, PMID 24872192